Organism: Saccharolobus islandicus (strain M.16.27) (Sulfolobus islandicus)

Member: Methionine synthase, gene metE (M1627_1812), UniProt C3MZ55, EC 2.1.1.-
  Cofactors: Zn(2+)
  Function: Catalyzes the transfer of a methyl group to L-homocysteine resulting in methionine formation. The physiological methyl donor is unknown.
  Evidence for the pathway: by sequence model

Pathway: L-methionine biosynthesis via de novo pathway (amino-acid biosynthesis) in Saccharolobus islandicus (strain M.16.27) (Sulfolobus islandicus).
